Transient receptor potential vallinoid 1 (TRPV1) in early-phase response in allergic rhinitis
The Anti-Inflammatory Effects of Acupuncture and Their Relevance to Allergic Rhinitis: A Narrative Review and Proposed Model. John L. McDonald, et al. Evid Based Complement Alternat Med. 2013;2013:591796. PMC3586443, Figure 1

The role of transient receptor potential vallinoid 1 (TRPV1) in early-phase response in allergic rhinitis. Nerve growth factor (NGF) activates tyrosine kinase A (TrkA) receptor which in turn increases production and release of substance P (SP). Activation of TrkA receptor also initiates signalling via the PI3K/PIP3 pathway to increase expression and sensitivity of transient receptor potential vallinoid (TRPV1) receptor. TRPV1 receptor increases production and release of proinflammatory neuropeptides SP and CGRP which act synergistically to promote degranulation of primed mast cells. Histamine released by mast cells activates Histamine 1 receptor (H1R) producing signalling via the phospholipase A2/lipoxygenase pathway to activate TRPV1, triggering early-phase allergic inflammatory response. NGF: nerve growth factor, TRPV1: transient receptor potential vallinoid 1, TrkA: tyrosine kinase A receptor, H1R: histamine 1 receptor, SP: substance P, CGRP: calcitonin gene-related peptide, PI3K/PIP3: phosphatidylinositol 3 kinase/phosphatidylinositol phosphate 3 pathway, PLA2/LO: phospholipase A2/lipoxygenase pathway.

Possible Mus musculus genes, matched automatically to the figure's text: Ngf, Trpv1, act
